# CDK5RAP3
Organism: Homo sapiens
Identifier: Q96JB5
Protein name: CDK5 regulatory subunit-associated protein 3

Regulation collected from pathway and interaction resources:
Binding partners, no direction known: CDK5R1 [HINT, HPRD; PMID 10721722, 10915792, 11882646]; CRMP1 [HPRD, SPIKE; PMID 16169070]; DDRGK1 [HINT, IntAct, SPIKE; PMID 17353931, 33961781, 37595036, 38383785, 38383789, 17145710]; FKBP6 [HINT, HuRI, IntAct; PMID 25910212, 25416956, 31515488, 32296183]; SRPRB [HINT, HPRD, IntAct, Lit-BM-17, SPIKE; PMID 33961781, 16169070, 26186194]; TSPYL4 [HuRI, IntAct; PMID 25416956, 32296183]; UFC1 [HINT, IntAct, SPIKE; PMID 17353931, 37595036, 17145710]; UFL1 [HINT, HuRI, IntAct, SPIKE; PMID 17353931, 20164180, 33961781, 37595036, 38383785, 38383789, 32296183, 17145710]; UFM1 [HINT, IntAct, SPIKE; PMID 17353931, 37595036, 38383785, 38383789, 17145710]

Intercellular roles and location: intracellular